Organism: Draba nemorosa (Woodland whitlowgrass)

Sub-pathway: malonyl-CoA from acetyl-CoA
Step 1 of 1: Acetyl-coenzyme A carboxylase carboxyl transferase subunit beta, chloroplastic, gene accD, UniProt A4QL28, EC 2.1.3.15
  N(6)-carboxybiotinyl-L-lysyl-[protein] + acetyl-CoA = N(6)-biotinyl-L-lysyl-[protein] + malonyl-CoA [RHEA:54728]
  Cofactors: Zn(2+)
  Location: Plastid, chloroplast stroma
  Function: Component of the acetyl coenzyme A carboxylase (ACC) complex. Biotin carboxylase (BC) catalyzes the carboxylation of biotin on its carrier protein (BCCP) and then the CO(2) group is transferred by the transcarboxylase to acetyl-CoA to form malonyl-CoA.
  Evidence for the pathway: by sequence model

Pathway: malonyl-CoA biosynthesis (lipid metabolism) in Draba nemorosa (Woodland whitlowgrass).
